D-glycero-D-manno-heptose 7-phosphate biosynthesis in Neisseria gonorrhoeae (strain NCCP11945)

Class: Carbohydrate biosynthesis

Sub-pathway: D-glycero-alpha-D-manno-heptose 7-phosphate and D-glycero-beta-D-manno-heptose 7-phosphate from sedoheptulose 7-phosphate
Step 1 of 1: Phosphoheptose isomerase, gene gmhA (NGK_2255), UniProt B4RQP9, EC 5.3.1.28
  2 D-sedoheptulose 7-phosphate = D-glycero-alpha-D-manno-heptose 7-phosphate + D-glycero-beta-D-manno-heptose 7-phosphate [RHEA:27489]
  Cofactors: Zn(2+)
  Location: Cytoplasm
  Evidence for the pathway: by sequence model
